Text mining of the figure suggests these Mus musculus genes: Egfr, Myc, 1T

Caption: (Top) Basal overexpression of Dsg2 drives activation of various signaling cascade, but not overexpression of c-Myc, presumably leaving the epidermis primed, but unperturbed. Additionally, there is increased epidermal and dermal uPAR expression. (Bottom) During wound healing, uPAR can be shed and processed from the keratinocytes membranes as soluble uPAR (suPAR) and the D2D3 fragment, respectively. uPAR can also be shed via exosomes after shuttling through the endosomal sorting pathway; both mechanisms increase dermal uPAR concentration and promote matrix remodeling and wound resolution. Through uPAR-mediated signaling, Dsg2 potentiates expression of pro-migratory laminin-332 in the regenerating basement membrane.
Paper: Enhancement of cutaneous wound healing by Dsg2 augmentation of uPAR secretion. Felicia Cooper, et al. J Invest Dermatol. 2018 Nov;138(11):2470-2479. PMC6200597, F5
Pathway figure: Enhancement of cutaneous wound healing by Dsg2 augmentation of uPAR secretion
